Glycogen biosynthesis in Yersinia pestis bv. Antiqua (strain Antiqua)

Class: Glycan biosynthesis

Member: Glycogen synthase, gene glgA (YPA_3768), UniProt Q1C1E2, EC 2.4.1.21
  [(1->4)-alpha-D-glucosyl](n) + ADP-alpha-D-glucose = [(1->4)-alpha-D-glucosyl](n+1) + ADP + H(+) [RHEA:18189]
  Evidence for the pathway: by sequence model
Member: 1,4-alpha-glucan branching enzyme GlgB, gene glgB (YPA_3771), UniProt Q1C1D9, EC 2.4.1.18
  Transfers a segment of a (1->4)-alpha-D-glucan chain to a primary hydroxy group in a similar glucan chain.
  Function: Catalyzes the formation of the alpha-1,6-glucosidic linkages in glycogen by scission of a 1,4-alpha-linked oligosaccharide from growing alpha-1,4-glucan chains and the subsequent attachment of the oligosaccharide to the alpha-1,6 position.
  Evidence for the pathway: by sequence model
Member: Glucose-1-phosphate adenylyltransferase, gene glgC (YPA_3769), UniProt Q1C1E1, EC 2.7.7.27
  alpha-D-glucose 1-phosphate + ATP + H(+) = ADP-alpha-D-glucose + diphosphate [RHEA:12120]
  Evidence for the pathway: by sequence model
